Molybdopterin biosynthesis in Rippkaea orientalis (strain PCC 8801 / RF-1) (Cyanothece sp. (strain PCC 8801))

Class: Cofactor biosynthesis

Member: GTP 3',8-cyclase, gene moaA (PCC8801_1769), UniProt B7JWW6, EC 4.1.99.22
  GTP + AH2 + S-adenosyl-L-methionine = (8S)-3',8-cyclo-7,8-dihydroguanosine 5'-triphosphate + 5'-deoxyadenosine + L-methionine + A + H(+) [RHEA:49576]
  Cofactors: [4Fe-4S] cluster
  Evidence for the pathway: by sequence model
